Polr2c (MGI:MGI:109299)
GO-CAM causal activity model. Organism: Mus musculus.

Annotated activities:
- Polr2c has protein binding; input Cchcr1 [PMID 16141233]
- Polr2c has protein binding; input Polr2j [PMID 9034305]
Other statements:
- Polr2c (located in cytoplasm) [PMID 16141233]
- Polr2c (located in nucleus) [PMID 16141233]